MNXR173147: Uridine ribohydrolase

Reaction: uridine + H2O = Uracil + beta-D-ribofuranose
Mass and charge balanced.
Compounds:
- uridine (MNXM1103104; chebi:16704), C9H12N2O6, charge 0, SMILES O=C1C=CN([C@@H]2O[C@H](CO)[C@@H](O)[C@H]2O)C(=O)N1
- H2O (WATER; mnx:WATER), H2O, charge 0, SMILES [H]O[H]
- Uracil (MNXM1368457; seedM:cpd00092), C4H4N2O2, charge 0, SMILES O=C1CC=NC(=O)N1
- beta-D-ribofuranose (MNXM3548; chebi:47002), C5H10O5, charge 0, SMILES OC[C@H]1O[C@@H](O)[C@H](O)[C@@H]1O
EC numbers: 3.2.2.3 (uridine nucleosidase)

The same reaction in each source database:
- ModelSEED rxn15118 (Uridine ribohydrolase; R01080; uridine hydrolase; uridine nucleosidase; uridine ribohydrolase): H2O + Uridine = Uracil + beta-D-Ribofuranose
